Pathway figure: Molecular interactions between Wnt/Beta-catenin and PPARG signaling in colorectal cancer cells
Paper: Emerging role of the β-catenin-PPARγ axis in the pathogenesis of colorectal cancer. Lina Sabatino, et al. World J Gastroenterol. 2014 Jun 21;20(23):7137-7151. PMC4064060, Figure 4
Text mining of the figure suggests these Homo sapiens genes: GSK3B, APC, CTNNB1, CDH1, PTEN, CCND1

Caption: Molecular interactions between Wnt/β-catenin and PPARγ signaling in colorectal cancer cells. The Wnt/β-catenin and PPARγ signal transduction pathways likely act in a coordinated manner to ensure epithelial cells a balance between growth and differentiation. In this condition, β-catenin is targeted by PPARγ for phosphorylation and subsequent degradation. In CRC, the Wnt pathway is generally overactive and β-catenin is stabilized and translocates to the nucleus to activate Wnt target genes. In a “Wnt on” state, PPARγ protein is generally elevated likely due to high β-catenin levels. The selective inhibition of PPARγ target genes expression may be ascribed to different mechanisms: interaction of β-catenin with PPARγ-associated transcriptional complexes recruited on the DNA that results in transcription inhibition or in squelching of critical PPARγ coactivators through the alternative binding with β-catenin. Our data and those already published suggest a hypothetical model whereby a ligand-bound PPARγ suppresses Wnt/β-catenin signaling in a cancer-cell context dependent manner by: (1) activating transcription of its own target genes; (2) facilitating the GSK3β-dependent degradation of β-catenin; and (3) competing in the nucleus with transcription factors such as LEF/TCFs in blocking prosurvival β-catenin target genes also in cells harboring a mutated APC.
